Enteroinvasive Escherichia coli (EIEC) infection
KEGG disease H01311
Category: Bacterial infectious disease

Enteroinvasive Escherichia coli (EIEC) infection is common in developing countries and comparatively rare in developed countries. EIEC invades intestinal epithelial cells, causing necrosis, ulceration of the mucous membrane, resulting in a dysentery-like syndrome with fever and mucous-bloody stools. EIEC strains contain a large invasion-associated plasmid, which are nearly identical to those of Shigella species.

[Pathogens]
Escherichia coli (EIEC)

[Classification]
Human diseases in ICD-11 classification > 01 Certain infectious or parasitic diseases > Gastroenteritis or colitis of infectious origin > Bacterial intestinal infections > 1A03  Intestinal infections due to Escherichia coli
Genome-based classification of infectious diseases > Bacterial infections > Infections caused by enterobacteria

[Cross-references]
ICD-11: 1A03.2

[References]
Parsot C. Shigella spp. and enteroinvasive Escherichia coli pathogenicity factors. FEMS Microbiol Lett 252:11-8 (2005) doi:10.1016/j.femsle.2005.08.046
van den Beld MJ and Reubsaet FA. Differentiation between Shigella, enteroinvasive Escherichia coli (EIEC) and noninvasive Escherichia coli. Eur J Clin Microbiol Infect Dis 31:899-904 (2012) doi:10.1007/s10096-011-1395-7
